Caption: The physiological process of protein SUMOylation. (1) Maturation: The C-terminal Gly-Gly (G-G) motif of the SUMO protein is exposed after cleavage by SENPs. (2) Activation: The mature SUMO protein forms a thioester bond with SAE1/2 (E1) in an ATP-dependent manner. (3) Conjugation: The SUMO protein is transferred from E1 to the SUMO-conjugating enzyme UBC9 (E2). (4) Ligation: SUMO is covalently attached to lysine residues on the substrate protein, resulting in mono-, multiple-, or poly-SUMOylation. (5) DeSUMOylation: At various stages, SUMO can be cleaved from the substrate protein by SENPs or other deSUMOylation enzymes, thus reversing the modification. (6) Ubiquitination: Poly-SUMOylation of substrate proteins is recognized by STUbLs, leading to their subsequent degradation via the proteasomal pathway. Conversely, ubiquitination of these substrates can be reversed by STUbPs. SENPs, sentrin-specific proteases; STUbLs, SUMO-targeted ubiquitin ligases; STUbPs, SUMO-targeted ubiquitin-specific proteases
Paper: Unraveling the critical role of SUMOylation in the governing of tumor immunity. Xiangfei Liu, et al. Front Immunol. 2025;16(NA). PMC12515670, F1
Pathway figure: Physiological process of protein SUMOylation
